MNXR205447: reaction in the MetaNetX namespace

Reaction: (S)-carnitine (MNXM1105736) [side 1] + O-(9Z)-octadecenoyl-(R)-carnitine (MNXM737565) [side 2] = (S)-carnitine (MNXM1105736) [side 2] + O-(9Z)-octadecenoyl-(R)-carnitine (MNXM737565) [side 1]
Mass and charge balanced. Transport between compartments.

The same reaction in each source database:
- VMH HMR_2821: L-Carnitine [cytosol] + octadecenoyl carnitine [endoplasmic reticulum] => octadecenoyl carnitine [cytosol] + L-Carnitine [endoplasmic reticulum]
- VMH r2436: L-Carnitine [mitochondrion] + octadecenoyl carnitine [cytosol] => L-Carnitine [cytosol] + octadecenoyl carnitine [mitochondrion]
